Organism: Saccharomyces cerevisiae S288C

Components:
RTT101 (Cullin-8, UniProt P47050)
CTF4 (DNA polymerase alpha-binding protein, UniProt Q01454)
MMS22 (E3 ubiquitin-protein ligase substrate receptor MMS22, UniProt Q06164)
MMS1 (E3 ubiquitin-protein ligase linker protein MMS1, UniProt Q06211)
HRT1 (RING-box protein HRT1, UniProt Q08273)

EC: 2.3.2
Evidence: biological system reconstruction evidence based on inference from background scientific knowledge used in manual assertion (ECO:0005547)
References: PMID 20139071, PMID 21554755

Complex: CUL8-MMS1-MMS22-CTF4 E3 ubiquitin ligase complex
Complex Portal accession: CPX-1165
Also called: Cullin-RING ligase complex; CRL complex

Ubiquitin ligase complex required for the ubiquition of acetylated histone H3, thus facilitating nucleosome assembly during replication and promoting replication progression during S-phase. CTF4 is a component of the replisome, and may retain the CUL8 complex at a stalled replication fork.

Properties: A typical Cullin-RING ligase consists of the RING protein HRT1, a cullin, a linker protein, and a substrate receptor. The globular HRT1 binds the E2 enzyme and appears to stimulate ubiquitin transfer by induction of subtle structural changes.

Gene Ontology: Cul8-RING ubiquitin ligase complex (GO:0035361); ubiquitin protein ligase activity (GO:0061630); nucleosome assembly (GO:0006334)